human milk oligosaccharide degradation locus of Lactobacillus rhamnosus (PUL0153)

Experimentally studied polysaccharide utilization locus (dbCAN-PUL).
Substrate: human milk oligosaccharide
Direction: degradation
Organism: Lactobacillus rhamnosus
Genome: MSTC01000081.1, 673-5238
Loci: BVG98_13950-BVG98_13965
Evidence: RNA-Seq
PMID: 30332787
CAZyme families: GH1
Paper: Prebiotics for Lactose Intolerance: Variability in Galacto-Oligosaccharide Utilization by Intestinal Lactobacillus rhamnosus. 30332787, Nutrients. 2018 Oct 16;10(10):1517. doi: 10.3390/nu10101517.

Lactose intolerance, characterized by a decrease in host lactase expression, affects approximately 75% of the world population. Galacto-oligosaccharides (GOS) are prebiotics that have been shown to alleviate symptoms of lactose intolerance and to modulate the intestinal microbiota, promoting the growth of beneficial microorganisms. We hypothesized that mechanisms of GOS utilization by intestinal bacteria are variable, impacting efficacy and response, with differences occurring at the strain level. This study aimed to determine the mechanisms by which human-derived Lactobacillus rhamnosus strains metabolize GOS. Genomic comparisons between strains revealed differences in carbohydrate utilization components, including transporters, enzymes for degradation, and transcriptional regulation, despite a high overall sequence identity (>95%) between strains. Physiological and transcriptomics analyses showed distinct differences in carbohydrate metabolism profiles and GOS utilization between strains. A putative operon responsible for GOS utilization was identified and characterized by genetic disruption of the 6-phospho-beta-galactosidase, which had a critical role in GOS utilization. Our findings highlight the importance of strain-specific bacterial metabolism in the selection of probiotics and synbiotics to alleviate symptoms of gastrointestinal disorders including lactose intolerance.

Genes in order:

BVG98_13950, 1-879 (+): transcription antiterminator lact
BVG98_13960, 2758-4182 (+): CAZyme, GH1
BVG98_13965, 4231-4566 (+): transporter, TC 4.A.3.1.3